Pathway figure: The role of S100 proteins and their receptor RAGE in pancreatic cancer.
Paper: The role of S100 proteins and their receptor RAGE in pancreatic cancer. Estelle Leclerc, et al. Biochim Biophys Acta. ;1852(12):2706-2711. PMC4643662, Figure 3
Automatic matches of the figure's words to Homo sapiens gene names (unchecked): SHH, S100A4, NFKB1, GLI1, MAPK8, S100A6, MAPK3, MAPK10, MAPK1, S100A2, MAPK12, MAPK14, AGER, TP53, MAPK13, MAPK9, MAPK11

Caption: Signaling of S100A2, S100A4 and S100A6 in pancreatic-cancer cellsIn pancreatic cancer, the expression of S100A2, S100A4 and S100A6 has been shown to be regulated by the transcription factor, GLi1, an important downstream element of the sonic hedgehog pathway that has been implicated in pancreatic ductal adenocarcinoma. The sonic hedgehog homolog (SHH) protein binds to its receptor, Patched (PTCH1), which leads to the release of inhibition of the receptor smothered (SMO) and the translocation to the nucleus of the glioma-associated oncogene homolog 1 (GLI1) transcription factor. GLI1 controls the expression of S100A2, S100A4 and S100A6. These S100 proteins can interact with p53 and can also modulate its transcriptional activity. Alternatively, S100 proteins can be released in the extracellular media and interact with RAGE at the cell surface. RAGE engagement by the S100 proteins can lead to the activation of several MAP kinases, resulting in the transcription of NF-κB regulated genes, including RAGE.
